oleanolate 3-O-glucosyltransferase
KEGG ortholog K23525
Symbol: UGT73C10_11
EC: 2.4.1.368

## Reactions catalysed
- UDP-glucose + Oleanolic acid <=> UDP + Oleanolate 3-O-beta-D-glucoside (R12389)

## Functional classification
- KEGG Orthology (KO) > Brite Hierarchies > Protein families: metabolism > Glycosyltransferases
- Enzymes > 2. Transferases > 2.4  Glycosyltransferases > 2.4.1  Hexosyltransferases > 2.4.1.368  oleanolate 3-O-glucosyltransferase
- Glycosyltransferases > Others > Hydrophobic molecule

## Cross-references
- CAZy: GT1

## References
- Augustin JM et al. UDP-glycosyltransferases from the UGT73C subfamily in Barbarea vulgaris catalyze sapogenin 3-O-glucosylation in saponin-mediated insect resistance. Plant Physiol 160:1881-95 (2012) PMID:23027665
